The Neurotransmitter Receptor, Cys loop, Ligand-gated Ion Channel (LIC) Family (TC 1.A.9) (part 2 of 4)
============================================================

Transporter Classification Database family. Class 1: Channels/Pores; subclass 1.A: α-Type Channels. 82 transport systems.

1.A.9.1.23  Fusion protein with an N-terminal kinase domain (residues 1 - 268; homologous and 37% identical to TC# 8.A.104.1.5) and a C-terminal acetylcholine receptor-α domain (residues 278 - 744, 45% identical to TC# 1.A.9.1.15) of C. elegans. These observations could reflect the presence of true fusion proteins, or they could be a result of sequencing errors.
Example: Fusion protein of Halicephalobus sp. NKZ332
Substrates: inorganic cation
Protein: KAE9548426 - KAE9548426.1 hypothetical protein FO519_008364 - Halicephalobus sp. NKZ332 - 4 TMS

1.A.9.1.24  The neuronal acetylcholine receptor subunit alpha-5, CHRNA5 or NACHRA5, of 468 aas and 4 TMSs. After binding acetylcholine, this AChR responds by an extensive change in conformation that affects all subunits and leads to opening of an ion-conducting channel across the plasma membrane. This subunit is similar to the α4 subunit. It regulates vulnerability to alcohol, cocaine and tobacco use disorders (Haller et al. 2014).
Example: Acetylcholine receptor subunit α5 of Homo sapiens
Substrates: ion
Protein: FURIN (P09958) - Furin - Homo sapiens (Human) - 1 TMS - Golgi apparatus / Single-pass type I membrane protein

1.A.9.1.25  
Substrates: calcium(2+), sodium(1+)
Protein: chrna1 (Q98880) - Acetylcholine receptor subunit alpha - Danio rerio (Zebrafish) (Brachydanio rerio)

1.A.9.2.1  Serotonin (5-hydroxytryptamine)-activated cation-selective receptor/channel, 5-HT3R. Residues in TMS2 and the cytoplasmic loop linking TMSs 3 and 4 influence conductance, selectivity, gating and desensitization (Peters et al., 2010; McKinnon et al., 2011). Resveratrol enhances ion currents (Lee et al., 2011). Rings of charge within the extracellular vestibule influence ion permeation (Livesey et al., 2011). Based on the 3-d structure, serotonin binding first induces distinct conformational fluctuations at the side chain of W156 in the highly conserved ligand-binding cage, followed by tilting-twisting movements of the extracellular domain which couple to the transmembrane TM2 helices, opening the hydrophobic gate at L260 and forming a continuous transmembrane water pathway (Yuan et al. 2016). There are 5 isoforms of 5-HT3A which include 5-HT3AB, 5-HT3AC, 5-HT3AD, and 5-HT3AE, all of which have similar but distinct pharmacological profiles compared to those of 5-HT3A receptors (Price et al. 2017). Trans-3-(4-methoxyphenyl)-N-(pentan-3-yl)acrylamide (TMPPAA) is a potent agonist with behavior different from that of 5-HT (Gasiorek et al. 2016). Two serotonin-bound structures of the full-length 5-HT3A receptor in distinct conformations reveal the mechanism underlying channel activation (Basak et al. 2018). The trans-cis isomerization of a proline at the interface between the extracellular and transmembrane domain may be the switch between closed and open states of the channel (Crnjar et al. 2019). SR 57227A is the most commonly used 5-HT3 receptor agonist with the ability to cross the blood brain barrier (Nakamura et al. 2019). Picrotoxin antagonizes serotonin (5-HT)3 receptors in a subunit-dependent fashon (Das and Dillon 2005). It interacts directly with the chaparone protein, Ric-3, (TC# 8.A.71.1.1) (Pirayesh et al. 2019). A nanopore based on the 5-HT3 receptor channel (see TC# 1.A.9.2.1) responds to an electric field than induces wetting of the hydrophobic gate (Klesse et al. 2020). Cholesterol content in the membrane promotes key lipid-protein interactions (Crnjar and Molteni 2021). Triple arginines are molecular determinants for pentameric assembly of the intracellular domain of 5-HT3A receptors (Pandhare et al. 2019). Five different subunits of the human serotonin (5-HT3) receptor exist and these are present in both central and peripheral systems. Different subunits alter the efficacy of 5-HT3 receptor antagonists used to treat diarrhoea predominant-irritable bowel syndrome, chemotherapy induced nausea and vomiting and depression. Cells transfected with either fluorescent protein tagged A or A and C subunits generate whole cell currents in response to 5-HT. The A and C subunits associate forming AC heteromer complexes at or near the cell surface, and a proportion can also form A or C homomers. Both A homomers and AC heteromers contribute to whole cell currents in response to 5-HT with minimal contribution from C homomers (Abad et al. 2020). It is a biomarker for endometriosis (EM), a common gynecological disorder that often leads to irregular menstruation and infertility (Jiang et al. 2022).Perić et al. 2022 have summarized information on the location of the components of the serotonin system in the human placenta, their regulation, function, and alterations in pathological pregnancies. Molecular dynamics refinement of open state serotonin 5-HT(3A) receptor structures have been reported (Li et al. 2023). The structures of tetrameric forms of the serotonin-gated 5-HT3A receptor ion channel have been determined (Introini et al. 2024). The tetrameric structures have near-symmetric transmembrane domains, but asymmetric extracellular domains, and can bind serotonin. The cryo-EM structures were used to decipher the assembly pathway of pentameric 5-HT3R and suggest a potential functional role for the tetrameric receptors (Introini et al. 2024).
Example: Serotonin (5HT3) receptor (5HT3R) of Homo sapiens (P46098) [Animals]
Substrates: inorganic cation
Protein: HTR3A (P46098) - 5-hydroxytryptamine receptor 3A - Homo sapiens (Human) - 4 TMS - Cell junction / Multi-pass membrane protein
OMIM: 182139
PMIDs: 7565620, 8848005, 9928262, 10670426, 15489334, 9950429, 10521471, 12867984, 15809299, 17392525, 15293096, 16487942
Pfam: PF02931, PF02932

1.A.9.2.2  The heteromeric serotonin 5HT3A receptor (Hanna et al., 2000). The influences of serotonin on single neurons, neural networks, and cortical circuits in the prefrontal cortex (PFC) of the rat is where the effects of serotonin have been most thoroughly studied (Puig and Gulledge 2011).
Example: The 5HT3A/5HT3B receptor of Rattus norvegicus 5HT3A (Q35563) 5HT3B (Q9JJ16) [Animals]
Substrates: ion
Proteins: Htr3a (P35563) - 5-hydroxytryptamine receptor 3A - Rattus norvegicus (Rat) - 4 TMS - Cell junction / Multi-pass membrane protein; Htr3b (Q9JJ16) - 5-hydroxytryptamine receptor 3B - Rattus norvegicus (Rat) - 3 TMS - Cell membrane / Multi-pass membrane protein
PMIDs: 10854267, 12151552, 12867984, 7509203
Pfam: PF02931, PF02932

1.A.9.2.3  The 5-hydroxytryptamine (serotonin) receptor-3A receptor/cation-selective ion channel, 5-HT3AR, of 454 aas. The channel is activated by the binding of serotonin to an extracellular orthosteric site, located at the interface of two adjacent receptor subunits. A variety of compounds modulate agonist-evoked responses of 5-HT3ARs and other Cys-loop receptors by binding to distinct allosteric sites (Lansdell et al. 2014). Alternative intersubunit pathways may exist for ion translocation at the interface between the extracellular and the transmembrane domains, in addition to the one along the channel main axis. An arginine triplet located in the intracellular domain may determine the characteristic low conductance properties of the channel (Di Maio et al. 2015). The 12 Å resolution structure of the protein in a lipid bilayer (cryo EM) reveals topological features (Kudryashev et al. 2016). A chimeric receptor consisting of the extracellular domain of the 5-HT3A receptor and the transmembrane domain of a prokaryotic homologue, ELIC has been constructed (Price and Lummis 2018). The resulting receptor responds to 5-HT. Partial agonists and competitive antagonists activate and inhibit the chimera. Examination of a range of receptor modulators including ethanol, thymol, 5-hydroxyindole, and 5-chloroindole suggest that these compounds act via the transmembrane domain, except for 5-hydroxyindole, which can compete with 5-HT at the orthosteric binding site (Price and Lummis 2018). The receptor has 4 TMSs, M1 - M4, and Y441 in M4 interacts with D238 in M1, W459 in M4 interacts with F144 in the Cys loop, and D434 in M4 interacts with R251 in M2 according to the residue numbering system of Mesoy et al. 2019. This suggests that M4 helicies in LIC receptors interact with other parts of these receptors differently. Amino acid residues involved in agonist binding, linked to channel gating, that are proximal to the transmembrane domain for halothane modulation have been identified (Kim et al. 2009). Microsecond-timescale simulations suggest 5-HT mediates preactivation of the 5-HT3A serotonin receptor (Guros et al. 2019). Minimal structural rearrangement of the cytoplasmic pore occur during activation (Panicker et al. 2004). The intracellular domain starts with a short loop after the third TMS, followed by a short alpha-helical segment, a large unstructured loop, and finally, the membrane-associated MA-helix that continues into the last TMS (Stuebler and Jansen 2020). The MA-helices from all five subunits form the extension of the transmembrane ion channel and shape what has been described as a "closed vestibule," with the lateral portals obstructed by loops and their cytosolic ends forming a tight hydrophobic constriction. Although conformational changes associated with gating promote cross-linking for I409C/R410C, which in turn decreases channel currents, cross-linking of L402C/L403C is functionally silent in macroscopic currents. These results support the hypothesis that concerted conformational changes open the lateral portals for ion conduction, rendering ion conduction through the vertical portal unlikely (Stuebler and Jansen 2020).
Example: 5HT3AR of Homo sapiens [Animals]
Substrates: ion
Protein: HTR3D (Q70Z44) - 5-hydroxytryptamine receptor 3D - Homo sapiens (Human) - 4 TMS - Cell membrane / Multi-pass membrane protein

1.A.9.2.4  Zinc-activated ligand-gated cation channel of 412 aas and 5 TMSs, ZACN; ZAC. Zac displays potencies and efficacies in the rank orders of H+>Cu2+>Zn2+ and H+>Zn2+>Cu2+, respectively. ZAC appears to be non-selectively permeable to monovalent cations, whereas Ca2+ and Mg2+ inhibit the channel (Trattnig et al. 2016). ZAC is an atypical cys-loop receptor in terms of its identified agonists and channel characteristics, but its signal transduction seems to undergo similar conformational transitions as those in other members of the family (Madjroh et al. 2021). N-(thiazol-2-yl)-benzamide analogs comprise a class of selective antagonists of ZAC (Madjroh et al. 2021). It transports monovalent cations (Lu et al. 2025).
Example: Zac of Homo sapiens
Substrates: copper(2+), zinc(2+), hydron
Protein: ZACN (Q401N2) - Ligand-gated cation channel ZACN - Homo sapiens (Human) - 5 TMS - Cell membrane / Multi-pass membrane protein

1.A.9.2.5  The 5-hydroxytryptamine (serotonin) receptor 3B, HTR3B, of 441 aas and 4 or 5 TMSs in a 1 (N-terminal) + 2 or 3 (residues 240 - 320) + 1 TMS (C-terminal). This is one of the several different receptors for 5-hydroxytryptamine (serotonin), a biogenic hormone that functions as a neurotransmitter, a hormone, and a mitogen. This receptor is a ligand-gated ion channel, which when activated, causes fast, depolarizing responses. It is a cation-specific, but otherwise relatively nonselective, ion channel (Kelley et al. 2003). The MX helix on the cytoplasmic side of the membrane can modulate the function of the receptor, and its interactions with membrane lipids play a major role (Mocatta et al. 2022).
Example: 5HT3B receptor of Homo sapiens
Substrates: ion, cation
Protein: HTR3B (O95264) - 5-hydroxytryptamine receptor 3B - Homo sapiens (Human) - 3 TMS - Cell membrane / Multi-pass membrane protein

1.A.9.2.6  Zinc-activated ligand-gated ion channel isoform X1, ZACN-X1, of 662 aas and 11 TMSs in a 4 + 1 + 3 + 1 TMS arrangement. The first 4 TMSs (about residues 1 - 244) are homologous to residues 153 - 398 in the opioid receptor (TC# 9.A.14.13.18) while most of the rest of the protein is homologous to TC# 1.A.9.2.4 (residues ~191 - 662). This latter region shows a 3 + 1 TMS arrangement as is true for most members of the LIC family proteins.
Example: ZACN-X1 of Odocoileus virginianus texanus
Protein: XP_020771214.1 - zinc-activated ligand-gated ion channel isoform X1 - Odocoileus virginianus texanus - 9 TMS

1.A.9.3.1  Adult strychnine-sensitive glycine-inhibited chloride (anion selective) heteropentameric channel (GlyR; GLRA1) consisting of α1- and β-subunits (Cascio, 2004; Sivilotti, 2010). Ivermectin potentiates glycine-induced channel activation (Wang and Lynch, 2012). Molecular sites for the positive allosteric modulation of glycine receptors by endocannabinoids have been identified (Yévenes and Zeilhofer, 2011). Different subunits contribute asymmetrically to channel conductances via residues in the extracellular domain (Moroni et al., 2011; Xiong et al., 2012). Dominant and recessive mutations in GLRA1 are the major causes of hyperekplexia or startle disease (Gimenez et al., 2012). Open channel 3-d structures are known (Mowrey et al. 2013). Desensitization is regulated by interactions between the second and third transmembrane segments which affect the ion channel lumen near its intracellular end. The GABAAR and GlyR pore blocker, picrotoxin (TC# 8.C.1), prevents desensitization (Gielen et al. 2015). The x-ray structure of the α1 GlyR transmembrane domain has been reported (Moraga-Cid et al. 2015), and residue S296 in hGlyR-alpha1 is involved in potentiation by Delta(9)-tetrahydrocannabinol (THC) (Wells et al. 2015). The structure has also been elucidated by cryo EM (Du et al. 2015) and by x-ray crystalography (Huang et al. 2015). The latter presented a 3.0 A X-ray structure of the human glycine receptor-alpha3 homopentamer in complex with the high affinity, high-specificity antagonist, strychnine. The structure allowed exploration of the molecular recognition of antagonists. Comparisons with previous structures revealed a mechanism for antagonist-induced inactivation of Cys-loop receptors, involving an expansion of the orthosteric binding site in the extracellular domain that is coupled to closure of the ion pore in the transmembrane domain. The GlyR beta8-beta9 loop is an essential regulator of conformational rearrangements during ion channel opening and closing (Schaefer et al. 2017). Association of GlyR with the anchoring protein, gephyrin (Q9NQX3), is due to a hydrophobic interaction formed by Phe 330 of gephyrin and Phe 398 and Ile 400 of the GlyR beta-loop (Kim et al. 2006). Alcohols and volatile anesthetics enhance the function of inhibitory glycine receptors (GlyRs) by binding to a single anaesthetic binding site (Roberts et al. 2006). Aromatic residues in the GlyR M1, M3 and M4 α-helices are essential for receptor function (Tang and Lummis 2018). The neurological disorder, startle disease, is caused by glycinergic dysfunction, mainly due to missense mutations in genes encoding GlyR subunits (GLRA1 and GLRB). Another neurological disease with a phenotype similar to startle disease is a special form of stiff-person syndrome (SPS), which is most probably due to the development of GlyR autoantibodies (Schaefer et al. 2018). GlyRs can be modulated by positive allosteric modulators (PAMs) that target the extracellular, transmembrane and intracellular domains (Lara et al. 2019). Mutations in GLRA1 give rise to hyperekplexia (Milenkovic et al. 2018). Neurosteroid binding sites of GABAARs are conserved in the GlyRs (Alvarez and Pecci 2019). The intracellular domain of homomeric glycine receptors modulates agonist efficacy (Ivica et al. 2020). Inhibitory glycinergic transmission in the adult spinal cord is primarily mediated by glycine receptors (GlyRs) containing the alpha1 subunit. Alpha1ins, a longer alpha1 variant with 8 amino acids inserted into the intracellular large loop between TMSs 3 and 4, is expressed in the dorsal horn of the spinal cord, distributed at inhibitory synapses, and it is engaged in negative control over nociceptive signal transduction. Activation of metabotropic glutamate receptor 5 (mGluR5; TC# 9.A.14.7.1) specifically suppressed alpha1ins-mediated glycinergic transmission and evoked pain sensitization. Extracellular signal-regulated kinase (ERK) was critical for mGluR5 to inhibit alpha1ins. By binding to a D-docking site created by the 8-amino-acid insert ERK catalyzed alpha1ins phosphorylation at Ser380, which favored alpha1ins ubiquitination at Lys379 and led to alpha1ins endocytosis. Disruption of the ERK interaction with alpha1ins blocked Ser380 phosphorylation, potentiated glycinergic synaptic currents, and alleviated inflammatory and neuropathic pain (Zhang et al. 2019). The startle disease mutation (αS270T) affects the opening state for activation of presynaptic homomeric GlyRs, as well as postsynaptic heteromeric GlyRs, but the former are affected more. Both respond to glycine less efficiently (Wu et al. 2020). Cannabinoids exert therapeutic effects on several diseases such as chronic pain and startle disease by targeting glycine receptors (GlyRs). They target a serine residue at position 296 in the third TMS of the alpha1/alpha3 GlyR on the outside of the channel at the lipid interface where cholesterol concentrates. GlyRs are associated with cholesterol/caveolin-rich domains. and cholesterol reduction significantly inhibits cannabinoid potentiation of glycine-activated currents (Yao et al. 2020). Residues involved in glucose sensitivity of recombinant human glycine receptors have been identified (Hussein et al. 2020). Lipid-protein interactions are dependent on the receptor state, suggesting that lipids may regulate the receptor's conformational dynamics ((Dämgen and Biggin 2021)). Some protein-lipid interactions occur at a site at the communication interface between the extracellular and transmembrane domain, and in the active state, cholesterol can bind to the binding site of the positive allosteric modulator, ivermectin (Dämgen and Biggin 2021). An intracellular domain determines the agonist specificity (Ivica et al. 2021). The general anesthetic etomidate and fenamate mefenamic acid oppositely affect GABAAR and GlyR. These drugs potentiated GABAARs but blocked GlyRs (Rossokhin 2020). Alpha 1 glycine receptors are strongly inhibited by two flavanoids, quercetin and naringenin (Breitinger et al. 2021). The glycine receptor beta-subunit A455P variant occurs in a family affected by hyperekplexia syndrome (Aboheimed et al. 2022). Evidence for distinct roles of conserved proline residues in GlyR has been presented (Lummis and Dougherty 2022). Cannabinoids in general, and THC in particular, modulate pain perception via GlyR with possible clinical applications (Alvarez and Alves 2022). A set of functionally essential but differentially charged amino-acid residues in the transmembrane domain of the alpha1 and beta subunits explains asymmetric activation. These findings point to a gating mechanism that is distinct from homomeric receptors but more compatible with heteromeric GlyRs, being clustered at synapses through beta subunit-scaffolding protein interactions (Liu and Wang 2023). Such a mechanism provides a foundation for understanding how gating of the Cys-loop receptor members diverge to accommodate a specific physiological environment. Gallagher et al. 2022 reviewed the structural basis for how current compounds cause positive allosteric modulation of glycine receptors and discusses their therapeutic potential as analgesics. Gibbs et al. 2023 demonstrated distinct compositional and conformational properties of α1βGlyR. A glycine-elicited conformational change precedes pore opening. Low concentrations of glycine, partial agonists or specific mixtures of glycine and strychnine trigger weakly activating the channel (Shi et al. 2023). Molecular dynamic simulations of a partial agonist bound-closed Cryo-EM structure reveal a highly dynamic nature: a marked structural flexibility at both the extracellular-transmembrane interface and the orthosteric site, generating docking properties. A progressive propagating transition towards channel opening highlights structural plasticity within the mechanism of action of allosteric effectors (Shi et al. 2023). The spatiotemporal expression pattern of the GlyR alpha4 subunit has been studied, and the results suggest that glycinergic signaling modulates social, startle, and anxiety-like behaviors in mice (Darwish et al. 2023). Human alpha1beta GlyR is a major Cys-loop receptor that mediates inhibitory neurotransmission in the central nervous system of adults. Glycine binding induces cooperative and symmetric structural rearrangements in the neurotransmitter-binding extracellular domain but asymmetrical pore dilation in the transmembrane domain. SA symmetric response in the extracellular domain is consistent with electrophysiological data showing cooperative glycine activation and contribution from both alpha1 and beta subunits. A set of functionally essential but differentially charged amino acid residues in the transmembrane domain of the alpha1 and beta subunits explains asymmetric activation (Liu and Wang 2023). Modelling and molecular dynamics predict the structure and interactions of the glycine receptor intracellular domain (Thompson et al. 2023). Multiple cannabinoid-binding sites are present for the allosteric regulation of GlyR (Bartocci et al. 2024).
Example: Glycine receptor of heteromeric α1/ β-subunit channels (GlyR) of Homo sapiens α1 chain (GlrA1) (P23415) α2 chain (GlrA2) (P23416) α3 chain (GlrA3) (O75311) β chain (GlrB) (P48167) [Animals]
Substrates: chloride
Proteins: GLRA3 (O75311) - Glycine receptor subunit alpha-3 - Homo sapiens (Human) - 4 TMS; GLRA1 (P23415) - Glycine receptor subunit alpha-1 - Homo sapiens (Human) - 4 TMS; GLRA2 (P23416) - Glycine receptor subunit alpha-2 - Homo sapiens (Human) - 4 TMS - Cell junction / Multi-pass membrane protein; GLRB (P48167) - Glycine receptor subunit beta - Homo sapiens (Human) - 4 TMS - Cell junction / Multi-pass membrane protein
Structures: 1MOT, 1VRY, 2M6B, 2M6I, 4X5T, 5CFB, 5TIN, 5TIO, 5VDH, 5VDI
OMIM: 138491, 149400, 138492, 305990, 600421
PMIDs: 2155780, 14702039, 15489334, 19861413, 12667090, 15952785, 8298642, 7925268, 7981700, 7881416, 7611730, 8571969, 8733061, 9067762, 10514101, 9920650, 8717357, 9676428, 11929858, 9674912, 15302677, 8973915, 9677400, 18187866
Pfam: PF02931, PF02932

1.A.9.3.2  Photoreceptor in large monopolar cells (LMCs) histamine-gated chloride channel, HclA (Ort) (forms homomers, and heteromers with HclB; homomers resemble native LMC receptors (Pantazis et al., 2008)). hclA mutations lead to defects in the visual system, neurologic disorders and changed responsiveness to neurotoxins (Iovchev et al. 2006).
Example: HclA of Drosophila melanogaster (A1KYB4) [anthropods]
Substrates: chloride
Protein: A1KYB4 - Ort - Drosophila melanogaster GN=ort PE=2 SV=1 - 4 TMS - Membrane / Multi-pass membrane protein
Pfam: PF02931, PF02932

1.A.9.3.3  Photoreceptor LMC histamine-gated chloride channel HclB (HisCl1) (forms homomers as well as heteromers with HclA; homomers and heteromers are more sensitive to histamine but with smaller conductance that of HclA (Pantazis et al., 2008)). anthropodsHclB of Drosophila melanogaster (NP_731632)
Substrates: chloride
Protein: HisCl1 (Q8WS32) - HisCl1 aka HclB - Drosophila melanogaster GN=HisCl1 PE=2 SV=1 - 3 TMS - Membrane / Multi-pass membrane protein
PMIDs: 11714703, 11753412, 12537572, 10731132
Pfam: PF02931, PF02932

1.A.9.3.4  Glutamate receptor of 552 aas, GluCl-2 (Lynagh et al. 2014).
Example: GluCl-2 of Schistosoma mansoni (Blood fluke) [Animals]
Substrates: ion
Protein: T2C5A6 - Glutamate-gated chloride channel subunit 2 isoform 1 - Schistosoma mansoni (Blood fluke) - 4 TMS

1.A.9.3.5  The low-affinity serotonin receptor, Lgc-40; also gated by choline and acetylcholine (Ringstad et al., 2009). Metazoa
Example: Lgc-40 of Caenorhabditis elegans (Q22741)
Protein: lgc-40 (Q22741) - Putative uncharacterized protein - Caenorhabditis elegans - 4 TMS - Membrane / Multi-pass membrane protein
PMIDs: 9851916
Pfam: PF02931, PF02932

1.A.9.3.6  Glycine receptor, GlyR or GlyREM with two subunits, Glra4a (subunit GlyRα; 459 aas) and Glra4b (subunit Glrb or GlyRβ; 498 aas). These subunits are about 80% identical to the human subunits (TC# 1.A.9.3.1). Agonists include glycine, β-alanine, GABA and taurine (Ivica et al. 2021). Intracellular loop domains (ICD) in part determine the agonist specificity and efficiency (Ivica et al. 2021). Lateral fenestrations between subunits in the extracellular domain provide the main translocation pathway for chloride ions to enter/exit a central water-filled vestibule at the entrance of the transmembrane channel (Cerdan et al. 2022).
Example: GlyRα/GlyRβ of Danio rerio (Zebrafish) (Brachydanio rerio)
Substrates: inorganic cation
Protein: glra4a (Q9DES9) - Glycine receptor alphaZ2 subunit - Danio rerio (Zebrafish) - 6 TMS - Cell junction / Multi-pass membrane protein

1.A.9.3.7  Histamine-gated chloride channel 2 (HACl2) of 425 aas and 4 TMSs. HACls mediate fast inhibitory neurotransmission in invertebrate nervous systems and have important roles in light reception, color processing, temperature preference and light-dark cycles. The fall armyworm, Spodoptera frugiperda is a primary destructive pest of grain and row crops (Yin et al. 2021). Histamine (HA) and gamma-aminobutyric acid (GABA) activated inward currents when SfHACls were singly or collectively expressed with different ratios in Xenopus laevis oocytes. These channels were ~2000-fold more sensitive to HA than to GABA. They were anion-selective channels that were highly dependent on changes in external chloride concentrations, but insensitive to changes in external sodium concentrations. The insecticides abamectin (ABM) and emamectin benzoate (EB) also activated these channels (Yin et al. 2021).
Example: HACl of Spodoptera frugiperda (fall armyworm)
Substrates: chloride, anion
Protein: UGK54287.1 - histamine-gated chloride channel 2 - Spodoptera frugiperda - 3 TMS

1.A.9.4.1  Glutamate-inhibited chloride (anion-selective) channel, CIα chain. This protein is 98% identical to the ortholog in Musca domestica (the house fly). Fluralaner (Bravecto) is an isoxazoline ectoparasiticide which potently inhibits GABA-gated chloride channels (GABACls) and less potently glutamate-gated chloride channels (GluCls) in insects. The amino acid, Leu315, in Musca GluCls is important in determining the selectivity of fluralaner and ivermectin which react in opposite ways (Nakata et al. 2017). Fipronil is a GABA-gated chloride channel blocker (Pfaff et al. 2021). The differential response to avermectin of Caligus rogercresseyi GluCl subunits, which are highly conserved in the Northern hemisphere sea louse Lepeophtheirus salmonis, could have an influence on the response of these parasites to treatment with macrocyclic lactones (Tribiños et al. 2023).
Example: Glutamate receptor CIα chain of Drosophila melanogaster [Animals]
Substrates: chloride
Protein: GluClalpha (Q94900) - Glutamate-gated chloride channel - Drosophila melanogaster (Fruit fly) - 6 TMS - Cell junction / Multi-pass membrane protein
PMIDs: 8702744, 9886055, 11095718, 10731132, 12537572, 10966106
Pfam: PF02931, PF02932

1.A.9.4.2  Glutamate-gated chloride channel (GluClα or Glc-1) (α-subunits when mutated confer resistance to the antiparisitic drug, avermectin (ivermectin) (Dent et al., 2000)). A naturally occurring 4-aa deletion in the ligand binding domain of Glc-1 confers resistance to avermectin (Ghosh et al., 2012). Several 3-d structures are known (3RIF; Hibbs and Gouaux, 2011). Ivermectin (avermectin; IVM), an anthelmintic drug, inhibits neuronal activity and muscular contractility in arthropods and nematodes, activating glutamate-gated chloride channels at nanomolar concentrations (Lynagh and Lynch, 2012; Calimet et al. 2013; Degani-Katzav et al. 2017). Ivermectin resistance has been studied in Haemonchus contortus (the Barber pole worm) leading to the conclusion that mutations to ivermectin resistance affected the intrinsic properties of the receptor with no specific effect on IVM binding (Atif et al. 2017). Glutamate binding triggers a rapidly reversible current in heteromeric channels formed by Glc-1 and Glc-2, while the anti-helmintic drug ivermectin and other avermectins trigger a permanently open channel configuration. Channels containing only Glc-1 are activated by ivermectin, but not by glutamate alon, and Glutamate binding triggers a rapidly reversible current in heteromeric channels formed by Glc-1 and Glc-2, while the anti-helmintic drug ivermectin and other avermectins including ibotenate trigger a permanently open channel configuration. Channels containing only Glc-1 are activated by ivermectin, but not by glutamate alone. The channel is blocked by picrotoxin and flufenamic acid (Cully et al. 1994; Das and Dillon 2005). A database of glutamate-gated chloride (GluCl) subunits across 125 nematode species reveals patterns of gene accretion and sequence diversification (O'Halloran 2022). The gene encoding this protein is expressed at varying levels in response to the presence of ivermectin (Dube et al. 2023).
Example: GluCl of Caenorhabditis elegans Avr-14 (Q8IFY7) Avr-15 (Q9TW41) Glc-1 (O17793) [Animals]
Substrates: chloride
Proteins: O17793 - Putative uncharacterized protein glc-1 - Caenorhabditis elegans - 4 TMS - Membrane / Multi-pass membrane protein; avr-14 (Q8IFY7) - Altered avermectin sensitivity protein 14, isoform c aka avr-14 - Caenorhabditis elegans - Membrane / Multi-pass membrane protein; Q9TW41 - Putative uncharacterized protein avr-15 - Caenorhabditis elegans - 6 TMS - Membrane / Multi-pass membrane protein
PMIDs: 9851916, 7935817
Pfam: PF02931, PF02932

1.A.9.4.3  Glutamate-gated chloride channel, GluC1 or Glc-4 (Yamaguchi et al., 2012). Ivermectin, an anthelminthic drug, inhibits neuronal activity and muscular contractility in arthropods and nematodes, activating glutamate-gated chloride channels at nanomolar concentrations (Lynagh and Lynch, 2012; Zemkova et al. 2014). Mutations in GluCl associated with field ivermectin-resistant head lice have been identified (Amanzougaghene et al. 2018).
Example: GluC1 of Haemonchus contortus (P91730) [Animals]
Substrates: chloride
Protein: P91730 - Glutamate-gated chloride channel subunit beta - Haemonchus contortus (Barber pole worm) - 4 TMS - Cell junction / Multi-pass membrane protein
PMIDs: 9879896
Pfam: PF02931, PF02932

1.A.9.4.4  Glc-4 (GluC1) glutamate receptor of 500 aas. The x-ray structure of several states including two apo states have been solved, revealing the gating mechanism of cys-loop receptors (Althoff et al. 2014). Ligand-induced conformational gating has been proposed (Yoluk et al. 2015). Effects of L-glutamate, ivermectin, ethanol and anesthetics have been examined (Heusser et al. 2016).
Example: Glc-4/GluC1 of Caenorhabditis elegans [Animals]
Substrates: ion
Protein: glc-4 (Q95QT7) - Protein GLC-4 - Caenorhabditis elegans - 4 TMS

1.A.9.4.5  Glutamate-gated chloride channel of 448 aas, GluCl. A point mutation, A309V in TMS 3, renders the protein and the organism > 11,000-fold resistant to abamectin, an insecticide of this moth, which is a global pest of cruciferous vegetables (Wang et al. 2015). Both A309V and G315E mutations contribute to target-site resistance to abamectin (Wang et al. 2017). Fluralaner (Bravecto) is an isoxazoline ectoparasiticide which potently inhibits GABA-gated chloride channels (GABACls) and less potently glutamate-gated chloride channels (GluCls) in insects. The amino acid, Leu315, in Musca (fly) GluCls is important in determining the selectivity of fluralaner and ivermectin which react in opposite ways (Nakata et al. 2017).
Example: GluCl of Plutella xylostella (Diamondback moth) (Plutella maculipennis)
Substrates: chloride
Protein: GluClalpha (I7B325) - Glutamate-gated chloride channel - Plutella xylostella (Diamondback moth) - 4 TMS